Lipopolysaccharides (part 7 of 46)
Homo sapiens, Comparative Toxicogenomics Database, MeSH D008070

- [S-(1,2-dichlorovinyl)cysteine affects the susceptibility to Lipopolysaccharides] which results in increased expression of CD1B mRNA (PMID 35811015)
- [S-(1,2-dichlorovinyl)cysteine co-treated with Lipopolysaccharides] results in decreased expression of CD1B mRNA (PMID 35811015)
- [S-(1,2-dichlorovinyl)cysteine co-treated with Lipopolysaccharides] results in decreased expression of CD1C mRNA (PMID 35811015)
- [S-(1,2-dichlorovinyl)cysteine affects the susceptibility to Lipopolysaccharides] which results in increased expression of CD1D mRNA (PMID 35811015)
- [S-(1,2-dichlorovinyl)cysteine co-treated with Lipopolysaccharides] results in decreased expression of CD1D mRNA (PMID 35811015)
- [S-(1,2-dichlorovinyl)cysteine affects the susceptibility to Lipopolysaccharides] which results in increased expression of CD1E mRNA (PMID 35811015)
- [S-(1,2-dichlorovinyl)cysteine co-treated with Lipopolysaccharides] results in decreased expression of CD1E mRNA (PMID 35811015)
- [S-(1,2-dichlorovinyl)cysteine co-treated with Lipopolysaccharides] results in decreased expression of CD209 mRNA (PMID 35811015)
- [NAT10 protein affects the susceptibility to Lipopolysaccharides] which affects the expression of CD24 mRNA (PMID 35877022)
- [S-(1,2-dichlorovinyl)cysteine affects the susceptibility to Lipopolysaccharides] which results in increased expression of CD244 mRNA (PMID 35811015)
- [S-(1,2-dichlorovinyl)cysteine co-treated with Lipopolysaccharides] results in increased expression of CD247 mRNA (PMID 35811015)
- MIR155HG promotes the reaction [Lipopolysaccharides results in increased expression of CD274 mRNA] (PMID 35438468)
- MIR155HG promotes the reaction [Lipopolysaccharides results in increased expression of CD274 protein] (PMID 35438468)
- [S-(1,2-dichlorovinyl)cysteine affects the susceptibility to Lipopolysaccharides] which results in increased expression of CD274 mRNA (PMID 35811015)
- [S-(1,2-dichlorovinyl)cysteine co-treated with Lipopolysaccharides] results in increased expression of CD274 mRNA (PMID 35811015)
- [S-(1,2-dichlorovinyl)cysteine affects the susceptibility to Lipopolysaccharides] which results in increased expression of CD28 mRNA (PMID 35811015)
- [S-(1,2-dichlorovinyl)cysteine co-treated with Lipopolysaccharides] results in decreased expression of CD28 mRNA (PMID 35811015)
- [S-(1,2-dichlorovinyl)cysteine affects the susceptibility to Lipopolysaccharides] which results in increased expression of CD300A mRNA (PMID 35811015)
- [S-(1,2-dichlorovinyl)cysteine co-treated with Lipopolysaccharides] results in decreased expression of CD300A mRNA (PMID 35811015)
- [S-(1,2-dichlorovinyl)cysteine affects the susceptibility to Lipopolysaccharides] which results in increased expression of CD300LB mRNA (PMID 35811015)
- [S-(1,2-dichlorovinyl)cysteine co-treated with Lipopolysaccharides] results in decreased expression of CD300LB mRNA (PMID 35811015)
- [S-(1,2-dichlorovinyl)cysteine affects the susceptibility to Lipopolysaccharides] which results in increased expression of CD300LF mRNA (PMID 35811015)
- [S-(1,2-dichlorovinyl)cysteine affects the susceptibility to Lipopolysaccharides] which results in increased expression of CD300LG mRNA (PMID 35811015)
- [S-(1,2-dichlorovinyl)cysteine affects the susceptibility to Lipopolysaccharides] which results in increased expression of CD38 mRNA (PMID 35811015)
- [S-(1,2-dichlorovinyl)cysteine affects the susceptibility to Lipopolysaccharides] which results in increased expression of CD3G mRNA (PMID 35811015)
- [S-(1,2-dichlorovinyl)cysteine co-treated with Lipopolysaccharides] results in decreased expression of CD3G mRNA (PMID 35811015)
- [Acetaminophen co-treated with Lipopolysaccharides] results in increased expression of CD40 mRNA (PMID 31059760)
- [Acetylmuramyl-Alanyl-Isoglutamine co-treated with Lipopolysaccharides] results in increased expression of CD40 protein (PMID 16299289)
- Arachidonic Acid inhibits the reaction [Lipopolysaccharides results in increased expression of CD40 mRNA] (PMID 15684433)
- bicalutamide inhibits the reaction [Dihydrotestosterone inhibits the reaction [Lipopolysaccharides results in increased expression of CD40 mRNA]] (PMID 16317058)
- Dihydrotestosterone inhibits the reaction [Lipopolysaccharides results in increased expression of CD40 mRNA] (PMID 16317058)
- Eicosapentaenoic Acid inhibits the reaction [Lipopolysaccharides results in increased expression of CD40 mRNA] (PMID 15684433)
- Fatty Acids, Unsaturated inhibits the reaction [Lipopolysaccharides results in increased expression of CD40 mRNA] (PMID 15684433)
- [heptanoyl-gamma-D-glutamyl-L-meso-diaminopimelyl-D-alanine co-treated with Lipopolysaccharides] results in increased expression of CD40 protein (PMID 16299289)
- phenethyl isothiocyanate inhibits the reaction [Lipopolysaccharides results in increased expression of CD40 mRNA] (PMID 23724058)
- [S-(1,2-dichlorovinyl)cysteine affects the susceptibility to Lipopolysaccharides] which results in increased expression of CD40 mRNA (PMID 35811015)
- [S-(1,2-dichlorovinyl)cysteine co-treated with Lipopolysaccharides] results in increased expression of CD40 mRNA (PMID 35811015)
- [S-(1,2-dichlorovinyl)cysteine affects the susceptibility to Lipopolysaccharides] which results in increased expression of CD44 mRNA (PMID 35811015)
- [S-(1,2-dichlorovinyl)cysteine co-treated with Lipopolysaccharides] results in increased expression of CD44 mRNA (PMID 35811015)
- [S-(1,2-dichlorovinyl)cysteine affects the susceptibility to Lipopolysaccharides] which results in increased expression of CD44-AS1 mRNA (PMID 35811015)
- [S-(1,2-dichlorovinyl)cysteine co-treated with Lipopolysaccharides] results in increased expression of CD44-AS1 mRNA (PMID 35811015)
- [S-(1,2-dichlorovinyl)cysteine affects the susceptibility to Lipopolysaccharides] which results in increased expression of CD48 mRNA (PMID 35811015)
- [S-(1,2-dichlorovinyl)cysteine co-treated with Lipopolysaccharides] results in increased expression of CD48 mRNA (PMID 35811015)
- [S-(1,2-dichlorovinyl)cysteine affects the susceptibility to Lipopolysaccharides] which results in increased expression of CD5 mRNA (PMID 35811015)
- [S-(1,2-dichlorovinyl)cysteine affects the susceptibility to Lipopolysaccharides] which results in increased expression of CD5L mRNA (PMID 35811015)
- [S-(1,2-dichlorovinyl)cysteine affects the susceptibility to Lipopolysaccharides] which results in increased expression of CD6 mRNA (PMID 35811015)
- [S-(1,2-dichlorovinyl)cysteine co-treated with Lipopolysaccharides] results in decreased expression of CD6 mRNA (PMID 35811015)
- Lipopolysaccharides inhibits the reaction [Propofol results in increased expression of CD68 mRNA] (PMID 35953652)
- Lipopolysaccharides inhibits the reaction [Sevoflurane results in increased expression of CD68 mRNA] (PMID 35953652)
- [S-(1,2-dichlorovinyl)cysteine affects the susceptibility to Lipopolysaccharides] which results in increased expression of CD69 mRNA (PMID 35811015)
- [S-(1,2-dichlorovinyl)cysteine co-treated with Lipopolysaccharides] results in decreased expression of CD69 mRNA (PMID 35811015)
- [S-(1,2-dichlorovinyl)cysteine co-treated with Lipopolysaccharides] results in increased expression of CD70 mRNA (PMID 35811015)
- S-(1,2-dichlorovinyl)cysteine inhibits the reaction [Lipopolysaccharides results in increased expression of CD70 mRNA] (PMID 35811015)
- Triclosan inhibits the reaction [Lipopolysaccharides results in increased expression of CD70 mRNA] (PMID 20507366)
- [S-(1,2-dichlorovinyl)cysteine affects the susceptibility to Lipopolysaccharides] which results in increased expression of CD72 mRNA (PMID 35811015)
- MIR146A mRNA affects the reaction [Lipopolysaccharides results in increased expression of CD74A protein] (PMID 35781746)
- S-(1,2-dichlorovinyl)cysteine inhibits the reaction [Lipopolysaccharides results in decreased expression of CD79B mRNA] (PMID 35811015)
- 2-(1'H-indole-3'-carbonyl)thiazole-4-carboxylic acid methyl ester affects the reaction [Lipopolysaccharides affects the expression of CD80 protein] (PMID 24749687)
- 4-methylhistamine inhibits the reaction [Lipopolysaccharides results in increased expression of CD80 protein] (PMID 12538815)
- 6-formylindolo(3,2-b)carbazole affects the reaction [Lipopolysaccharides affects the expression of CD80 protein] (PMID 24749687)
- [Acetylmuramyl-Alanyl-Isoglutamine co-treated with Lipopolysaccharides] results in increased expression of CD80 protein (PMID 16299289)
- Bucladesine inhibits the reaction [Lipopolysaccharides results in increased expression of CD80 protein] (PMID 12538815)
- CD80 protein affects the reaction [Lipopolysaccharides results in increased expression of TNF protein] (PMID 12538815)
- CSF2 protein affects the reaction [Lipopolysaccharides results in increased expression of CD80 protein] (PMID 25725100)
- Dimaprit inhibits the reaction [Lipopolysaccharides results in increased expression of CD80 protein] (PMID 12538815)
- Famotidine inhibits the reaction [Histamine inhibits the reaction [Lipopolysaccharides results in increased expression of CD80 protein]] (PMID 12538815)
- [heptanoyl-gamma-D-glutamyl-L-meso-diaminopimelyl-D-alanine co-treated with Lipopolysaccharides] results in increased expression of CD80 protein (PMID 16299289)
- Histamine inhibits the reaction [Lipopolysaccharides results in increased expression of CD80 protein] (PMID 12538815)
- (+)-JQ1 compound inhibits the reaction [Lipopolysaccharides results in increased expression of CD80 protein] (PMID 25725100)
- [Lipopolysaccharides co-treated with IFNG protein] results in increased expression of CD80 protein (PMID 15663903)
- Ranitidine inhibits the reaction [Histamine inhibits the reaction [Lipopolysaccharides results in increased expression of CD80 protein]] (PMID 12538815)
- [S-(1,2-dichlorovinyl)cysteine affects the susceptibility to Lipopolysaccharides] which results in increased expression of CD80 mRNA (PMID 35811015)
- [S-(1,2-dichlorovinyl)cysteine co-treated with Lipopolysaccharides] results in increased expression of CD80 mRNA (PMID 35811015)
- triptolide inhibits the reaction [[Lipopolysaccharides co-treated with IFNG protein] results in increased expression of CD80 protein] (PMID 15663903)
- [Acetylmuramyl-Alanyl-Isoglutamine co-treated with Lipopolysaccharides] results in increased expression of CD83 protein (PMID 16299289)
- Benzo(a)pyrene inhibits the reaction [Lipopolysaccharides results in increased expression of CD83 protein] (PMID 11884429)
- CEP-11004 inhibits the reaction [Lipopolysaccharides results in increased expression of CD83 protein] (PMID 17698565)
- CSF2 protein affects the reaction [Lipopolysaccharides results in increased expression of CD83 protein] (PMID 25725100)
- [heptanoyl-gamma-D-glutamyl-L-meso-diaminopimelyl-D-alanine co-treated with Lipopolysaccharides] results in increased expression of CD83 protein (PMID 16299289)
- (+)-JQ1 compound inhibits the reaction [Lipopolysaccharides results in increased expression of CD83 protein] (PMID 25725100)
- [NAT10 protein affects the susceptibility to Lipopolysaccharides] which affects the expression of CD83 mRNA (PMID 35877022)
- [S-(1,2-dichlorovinyl)cysteine affects the susceptibility to Lipopolysaccharides] which results in increased expression of CD83 mRNA (PMID 35811015)
- [S-(1,2-dichlorovinyl)cysteine co-treated with Lipopolysaccharides] results in increased expression of CD83 mRNA (PMID 35811015)
- SB 203580 inhibits the reaction [Lipopolysaccharides results in increased expression of CD83 protein] (PMID 17698565)
- 2-(1'H-indole-3'-carbonyl)thiazole-4-carboxylic acid methyl ester affects the reaction [Lipopolysaccharides affects the expression of CD86 protein] (PMID 24749687)
- 6-formylindolo(3,2-b)carbazole affects the reaction [Lipopolysaccharides affects the expression of CD86 protein] (PMID 24749687)
- [Acetylmuramyl-Alanyl-Isoglutamine co-treated with Lipopolysaccharides] results in increased expression of CD86 protein (PMID 16299289)
- CD86 protein affects the reaction [Lipopolysaccharides results in increased expression of TNF protein] (PMID 12538815)
- CEP-11004 inhibits the reaction [Lipopolysaccharides results in increased expression of CD86 protein] (PMID 17698565)
- CSF2 protein affects the reaction [Lipopolysaccharides results in increased expression of CD86 protein] (PMID 25725100)
- [diethyl phthalate co-treated with Lipopolysaccharides] results in decreased expression of CD86 protein (PMID 36113621)
- [Ethinyl Estradiol co-treated with Lipopolysaccharides] results in increased expression of CD86 protein (PMID 36113621)
- Flutamide inhibits the reaction [[Ethinyl Estradiol co-treated with Lipopolysaccharides] results in increased expression of CD86 protein] (PMID 36113621)
- [heptanoyl-gamma-D-glutamyl-L-meso-diaminopimelyl-D-alanine co-treated with Lipopolysaccharides] results in increased expression of CD86 protein (PMID 16299289)
- (+)-JQ1 compound inhibits the reaction [Lipopolysaccharides results in increased expression of CD86 protein] (PMID 25725100)
- [Lipopolysaccharides co-treated with 6-formylindolo(3,2-b)carbazole] results in decreased expression of CD86 protein (PMID 27783115)
- [Lipopolysaccharides co-treated with Diethylstilbestrol] results in increased expression of CD86 protein (PMID 32328699)
- [Lipopolysaccharides co-treated with Estradiol] results in increased expression of CD86 protein (PMID 32328699)
- [Lipopolysaccharides co-treated with IFNG protein] results in increased expression of CD86 protein (PMID 15663903)
- [Lipopolysaccharides co-treated with indole-3-carbinol] results in decreased expression of CD86 protein (PMID 27783115)
- [Lipopolysaccharides co-treated with Tetrachlorodibenzodioxin] results in decreased expression of CD86 protein (PMID 27783115)
- [Lipopolysaccharides co-treated with Zearalenone] results in increased expression of CD86 protein (PMID 32328699)
- Mifepristone inhibits the reaction [[diethyl phthalate co-treated with Lipopolysaccharides] results in decreased expression of CD86 protein] (PMID 36113621)
- Mifepristone inhibits the reaction [[perfluorooctane sulfonic acid co-treated with Lipopolysaccharides] results in decreased expression of CD86 protein] (PMID 36113621)
- MIR146A mRNA affects the reaction [Lipopolysaccharides results in increased expression of CD86 protein] (PMID 35781746)
- NFE2L2 protein affects the reaction [Particulate Matter analog inhibits the reaction [Lipopolysaccharides results in increased expression of CD86 protein]] (PMID 16890772)
- NFE2L2 protein affects the reaction [Vehicle Emissions analog inhibits the reaction [Lipopolysaccharides results in increased expression of CD86 protein]] (PMID 16890772)
- Particulate Matter analog inhibits the reaction [Lipopolysaccharides results in increased expression of CD86 protein] (PMID 16890772)
- [perfluorooctane sulfonic acid co-treated with Lipopolysaccharides] results in decreased expression of CD86 protein (PMID 36113621)
- [Resveratrol co-treated with Lipopolysaccharides] results in increased expression of CD86 protein (PMID 15135313)
- [S-(1,2-dichlorovinyl)cysteine affects the susceptibility to Lipopolysaccharides] which results in increased expression of CD86 mRNA (PMID 35811015)
- SB 203580 inhibits the reaction [Lipopolysaccharides results in increased expression of CD86 protein] (PMID 17698565)
- triptolide inhibits the reaction [[Lipopolysaccharides co-treated with IFNG protein] results in increased expression of CD86 protein] (PMID 15663903)
- Vehicle Emissions analog inhibits the reaction [Lipopolysaccharides results in increased expression of CD86 protein] (PMID 16890772)
- [S-(1,2-dichlorovinyl)cysteine affects the susceptibility to Lipopolysaccharides] which results in increased expression of CDC20B mRNA (PMID 35811015)
- [S-(1,2-dichlorovinyl)cysteine co-treated with Lipopolysaccharides] results in increased expression of CDC20B mRNA (PMID 35811015)
- [S-(1,2-dichlorovinyl)cysteine co-treated with Lipopolysaccharides] results in decreased expression of CDC20P1 mRNA (PMID 35811015)
- [S-(1,2-dichlorovinyl)cysteine affects the susceptibility to Lipopolysaccharides] which results in increased expression of CDC42EP4 mRNA (PMID 35811015)
- S-(1,2-dichlorovinyl)cysteine inhibits the reaction [Lipopolysaccharides results in increased expression of CDC42EP5 mRNA] (PMID 35811015)
- Plant Extracts affects the reaction [Lipopolysaccharides affects the expression of CDC6 mRNA] (PMID 28070326)
- [S-(1,2-dichlorovinyl)cysteine co-treated with Lipopolysaccharides] results in decreased expression of CDCA7 mRNA (PMID 35811015)
- [S-(1,2-dichlorovinyl)cysteine affects the susceptibility to Lipopolysaccharides] which results in increased expression of CDCP1 mRNA (PMID 35811015)
- Resveratrol inhibits the reaction [Lipopolysaccharides results in decreased expression of CDH1 mRNA] (PMID 25069516)
- Resveratrol inhibits the reaction [Lipopolysaccharides results in decreased expression of CDH1 protein] (PMID 25069516)
- Sevoflurane inhibits the reaction [Lipopolysaccharides results in increased expression of CDH1 mRNA] (PMID 35953652)
- Propofol inhibits the reaction [Lipopolysaccharides results in decreased expression of CDH11 mRNA] (PMID 35953652)
- Sevoflurane inhibits the reaction [Lipopolysaccharides results in decreased expression of CDH11 mRNA] (PMID 35953652)
- [S-(1,2-dichlorovinyl)cysteine co-treated with Lipopolysaccharides] results in increased expression of CDH12 mRNA (PMID 35811015)
- S-(1,2-dichlorovinyl)cysteine inhibits the reaction [Lipopolysaccharides results in increased expression of CDH16 mRNA] (PMID 35811015)
- [S-(1,2-dichlorovinyl)cysteine affects the susceptibility to Lipopolysaccharides] which results in increased expression of CDH2 mRNA (PMID 35811015)
- [S-(1,2-dichlorovinyl)cysteine co-treated with Lipopolysaccharides] results in decreased expression of CDH22 mRNA (PMID 35811015)
- S-(1,2-dichlorovinyl)cysteine inhibits the reaction [Lipopolysaccharides results in decreased expression of CDH26 mRNA] (PMID 35811015)
- [S-(1,2-dichlorovinyl)cysteine affects the susceptibility to Lipopolysaccharides] which results in increased expression of CDH3 mRNA (PMID 35811015)
- kaempferol inhibits the reaction [Lipopolysaccharides results in decreased expression of CDH5 protein] (PMID 36243145)
- sodium bisulfide inhibits the reaction [Lipopolysaccharides results in decreased expression of CDH5 mRNA] (PMID 29128401)
- [S-(1,2-dichlorovinyl)cysteine affects the susceptibility to Lipopolysaccharides] which results in increased expression of CDH8 mRNA (PMID 35811015)
- [S-(1,2-dichlorovinyl)cysteine affects the susceptibility to Lipopolysaccharides] which results in increased expression of CDHR3 mRNA (PMID 35811015)
- Plant Extracts affects the reaction [Lipopolysaccharides affects the expression of CDK1 mRNA] (PMID 28070326)
- [S-(1,2-dichlorovinyl)cysteine affects the susceptibility to Lipopolysaccharides] which results in increased expression of CDK15 mRNA (PMID 35811015)
- [S-(1,2-dichlorovinyl)cysteine affects the susceptibility to Lipopolysaccharides] which results in increased expression of CDK2AP2P2 mRNA (PMID 35811015)
- [S-(1,2-dichlorovinyl)cysteine affects the susceptibility to Lipopolysaccharides] which results in increased expression of CDK5RAP2 mRNA (PMID 35811015)
- [NAT10 protein affects the susceptibility to Lipopolysaccharides] which affects the expression of CDKN1A mRNA (PMID 35877022)
- MIR22 inhibits the reaction [Quercetin inhibits the reaction [Lipopolysaccharides results in increased expression of CDKN2A protein]] (PMID 32329368)
- Quercetin inhibits the reaction [Lipopolysaccharides results in increased expression of CDKN2A protein] (PMID 32329368)
- [S-(1,2-dichlorovinyl)cysteine affects the susceptibility to Lipopolysaccharides] which results in increased expression of CDKN3 mRNA (PMID 35811015)
- [S-(1,2-dichlorovinyl)cysteine affects the susceptibility to Lipopolysaccharides] which results in increased expression of CDNF mRNA (PMID 35811015)
- [S-(1,2-dichlorovinyl)cysteine affects the susceptibility to Lipopolysaccharides] which results in increased expression of CDR2L mRNA (PMID 35811015)
- [S-(1,2-dichlorovinyl)cysteine co-treated with Lipopolysaccharides] results in decreased expression of CDR2L mRNA (PMID 35811015)
- [S-(1,2-dichlorovinyl)cysteine affects the susceptibility to Lipopolysaccharides] which results in increased expression of CDRT1 mRNA (PMID 35811015)
- [S-(1,2-dichlorovinyl)cysteine co-treated with Lipopolysaccharides] results in increased expression of CDRT1 mRNA (PMID 35811015)
- [S-(1,2-dichlorovinyl)cysteine affects the susceptibility to Lipopolysaccharides] which results in increased expression of CDS1 mRNA (PMID 35811015)
- [S-(1,2-dichlorovinyl)cysteine co-treated with Lipopolysaccharides] results in decreased expression of CDS1 mRNA (PMID 35811015)
- CDX2 protein affects the reaction [Tetrachlorodibenzodioxin inhibits the reaction [Lipopolysaccharides results in increased expression of IL12A mRNA]] (PMID 27783115)
- [Lipopolysaccharides co-treated with 6-formylindolo(3,2-b)carbazole] results in increased expression of CDX2 mRNA (PMID 27783115)
- [Lipopolysaccharides co-treated with Tetrachlorodibenzodioxin] results in increased expression of CDX2 mRNA (PMID 27783115)
- [S-(1,2-dichlorovinyl)cysteine affects the susceptibility to Lipopolysaccharides] which results in increased expression of CEACAM21 mRNA (PMID 35811015)
- [S-(1,2-dichlorovinyl)cysteine co-treated with Lipopolysaccharides] results in decreased expression of CEACAM4 mRNA (PMID 35811015)
- [NAT10 protein affects the susceptibility to Lipopolysaccharides] which affects the expression of CEACAM6 mRNA (PMID 35877022)
- [S-(1,2-dichlorovinyl)cysteine co-treated with Lipopolysaccharides] results in decreased expression of CEACAM6 mRNA (PMID 35811015)
- [S-(1,2-dichlorovinyl)cysteine affects the susceptibility to Lipopolysaccharides] which results in increased expression of CEBPA mRNA (PMID 35811015)
- [S-(1,2-dichlorovinyl)cysteine affects the susceptibility to Lipopolysaccharides] which results in increased expression of CEBPA-DT mRNA (PMID 35811015)
- [S-(1,2-dichlorovinyl)cysteine co-treated with Lipopolysaccharides] results in decreased expression of CEBPA-DT mRNA (PMID 35811015)
- trichostatin A inhibits the reaction [Lipopolysaccharides results in increased expression of CEBPB mRNA] (PMID 21911040)
- [S-(1,2-dichlorovinyl)cysteine affects the susceptibility to Lipopolysaccharides] which results in increased expression of CEBPE mRNA (PMID 35811015)
- [S-(1,2-dichlorovinyl)cysteine co-treated with Lipopolysaccharides] results in decreased expression of CELF2-DT mRNA (PMID 35811015)
- [S-(1,2-dichlorovinyl)cysteine affects the susceptibility to Lipopolysaccharides] which results in increased expression of CEMIP mRNA (PMID 35811015)
- [S-(1,2-dichlorovinyl)cysteine co-treated with Lipopolysaccharides] results in decreased expression of CEMIP mRNA (PMID 35811015)
- [NAT10 protein affects the susceptibility to Lipopolysaccharides] which affects the expression of CENPA mRNA (PMID 35877022)
- Plant Extracts affects the reaction [Lipopolysaccharides affects the expression of CENPU mRNA] (PMID 28070326)
- [S-(1,2-dichlorovinyl)cysteine affects the susceptibility to Lipopolysaccharides] which results in increased expression of CEP250 mRNA (PMID 35811015)
- [NAT10 protein affects the susceptibility to Lipopolysaccharides] which affects the expression of CEP55 mRNA (PMID 35877022)
- [S-(1,2-dichlorovinyl)cysteine affects the susceptibility to Lipopolysaccharides] which results in increased expression of CERNA1 mRNA (PMID 35811015)
- prolinedithiocarbamate inhibits the reaction [Lipopolysaccharides results in decreased expression of CES1 mRNA] (PMID 21237253)
- SB 203580 inhibits the reaction [Lipopolysaccharides results in decreased expression of CES1 mRNA] (PMID 21237253)
- prolinedithiocarbamate inhibits the reaction [Lipopolysaccharides results in decreased expression of CES2 mRNA] (PMID 21237253)
- SB 203580 inhibits the reaction [Lipopolysaccharides results in decreased expression of CES2 mRNA] (PMID 21237253)
- [Lipopolysaccharides co-treated with Resveratrol] results in increased expression of CES3 mRNA (PMID 26667767)
- [S-(1,2-dichlorovinyl)cysteine affects the susceptibility to Lipopolysaccharides] which results in increased expression of CFAP210 mRNA (PMID 35811015)
- [S-(1,2-dichlorovinyl)cysteine co-treated with Lipopolysaccharides] results in increased expression of CFAP210 mRNA (PMID 35811015)
- [S-(1,2-dichlorovinyl)cysteine affects the susceptibility to Lipopolysaccharides] which results in increased expression of CFAP43 mRNA (PMID 35811015)
- [S-(1,2-dichlorovinyl)cysteine co-treated with Lipopolysaccharides] results in increased expression of CFAP43 mRNA (PMID 35811015)
- [S-(1,2-dichlorovinyl)cysteine affects the susceptibility to Lipopolysaccharides] which results in increased expression of CFAP46 mRNA (PMID 35811015)
- [S-(1,2-dichlorovinyl)cysteine co-treated with Lipopolysaccharides] results in increased expression of CFAP46 mRNA (PMID 35811015)
- [S-(1,2-dichlorovinyl)cysteine co-treated with Lipopolysaccharides] results in increased expression of CFAP47 mRNA (PMID 35811015)
- [S-(1,2-dichlorovinyl)cysteine affects the susceptibility to Lipopolysaccharides] which results in increased expression of CFAP52 mRNA (PMID 35811015)
- [S-(1,2-dichlorovinyl)cysteine co-treated with Lipopolysaccharides] results in increased expression of CFAP52 mRNA (PMID 35811015)
- [S-(1,2-dichlorovinyl)cysteine affects the susceptibility to Lipopolysaccharides] which results in increased expression of CFAP53 mRNA (PMID 35811015)
- [S-(1,2-dichlorovinyl)cysteine co-treated with Lipopolysaccharides] results in increased expression of CFAP70 mRNA (PMID 35811015)
- [S-(1,2-dichlorovinyl)cysteine affects the susceptibility to Lipopolysaccharides] which results in increased expression of CFAP92 mRNA (PMID 35811015)
- [S-(1,2-dichlorovinyl)cysteine co-treated with Lipopolysaccharides] results in increased expression of CFAP95-DT mRNA (PMID 35811015)
- S-(1,2-dichlorovinyl)cysteine inhibits the reaction [Lipopolysaccharides results in increased expression of CFAP95-DT mRNA] (PMID 35811015)
- [S-(1,2-dichlorovinyl)cysteine co-treated with Lipopolysaccharides] results in increased expression of CFAP96 mRNA (PMID 35811015)
- [S-(1,2-dichlorovinyl)cysteine affects the susceptibility to Lipopolysaccharides] which results in increased expression of CFB mRNA (PMID 35811015)
- S-(1,2-dichlorovinyl)cysteine inhibits the reaction [Lipopolysaccharides results in increased expression of CFH mRNA] (PMID 35811015)
- [S-(1,2-dichlorovinyl)cysteine affects the susceptibility to Lipopolysaccharides] which results in increased expression of CFHR1 mRNA (PMID 35811015)
- [S-(1,2-dichlorovinyl)cysteine co-treated with Lipopolysaccharides] results in increased expression of CFHR1 mRNA (PMID 35811015)
- [NAT10 protein affects the susceptibility to Lipopolysaccharides] which affects the expression of CFL1 mRNA (PMID 35877022)
- [S-(1,2-dichlorovinyl)cysteine affects the susceptibility to Lipopolysaccharides] which results in increased expression of CFLAR mRNA (PMID 35811015)
- [S-(1,2-dichlorovinyl)cysteine affects the susceptibility to Lipopolysaccharides] which results in increased expression of CFLAR-AS1 mRNA (PMID 35811015)
- S-(1,2-dichlorovinyl)cysteine inhibits the reaction [Lipopolysaccharides results in increased expression of CGAS mRNA] (PMID 35811015)
- [S-(1,2-dichlorovinyl)cysteine affects the susceptibility to Lipopolysaccharides] which results in increased expression of CGN mRNA (PMID 35811015)
- S-(1,2-dichlorovinyl)cysteine inhibits the reaction [Lipopolysaccharides results in increased expression of CH25H mRNA] (PMID 35811015)
- [S-(1,2-dichlorovinyl)cysteine affects the susceptibility to Lipopolysaccharides] which results in increased expression of CHAC1 mRNA (PMID 35811015)
- [S-(1,2-dichlorovinyl)cysteine co-treated with Lipopolysaccharides] results in increased expression of CHGA mRNA (PMID 35811015)
- S-(1,2-dichlorovinyl)cysteine inhibits the reaction [Lipopolysaccharides results in increased expression of CHI3L2 mRNA] (PMID 35811015)
- S-(1,2-dichlorovinyl)cysteine inhibits the reaction [Lipopolysaccharides results in increased expression of CHRDL1 mRNA] (PMID 35811015)
- [S-(1,2-dichlorovinyl)cysteine co-treated with Lipopolysaccharides] results in decreased expression of CHRM3 mRNA (PMID 35811015)
- [S-(1,2-dichlorovinyl)cysteine affects the susceptibility to Lipopolysaccharides] which results in increased expression of CHRM4 mRNA (PMID 35811015)
- [S-(1,2-dichlorovinyl)cysteine co-treated with Lipopolysaccharides] results in increased expression of CHST1 mRNA (PMID 35811015)
- [S-(1,2-dichlorovinyl)cysteine affects the susceptibility to Lipopolysaccharides] which results in increased expression of CHST13 mRNA (PMID 35811015)
- [S-(1,2-dichlorovinyl)cysteine co-treated with Lipopolysaccharides] results in decreased expression of CHST13 mRNA (PMID 35811015)
- [S-(1,2-dichlorovinyl)cysteine co-treated with Lipopolysaccharides] results in decreased expression of CHST15 mRNA (PMID 35811015)
- [S-(1,2-dichlorovinyl)cysteine affects the susceptibility to Lipopolysaccharides] which results in increased expression of CHST2 mRNA (PMID 35811015)
- [S-(1,2-dichlorovinyl)cysteine affects the susceptibility to Lipopolysaccharides] which results in increased expression of CHST6 mRNA (PMID 35811015)
- [S-(1,2-dichlorovinyl)cysteine co-treated with Lipopolysaccharides] results in decreased expression of CHST6 mRNA (PMID 35811015)
- [S-(1,2-dichlorovinyl)cysteine affects the susceptibility to Lipopolysaccharides] which results in increased expression of CHST7 mRNA (PMID 35811015)
